MUC3B: pathway-derived functional interactions
Reactome functional interaction network. Organism: Homo sapiens.

MUC3B is acted on by [catalysis] A4GNT, B3GNT2, B3GNT3, B3GNT4, B3GNT5, B3GNT6, B3GNT7, B3GNT8, B4GALT5, C1GALT1, C1GALT1C1, CHST4, GALNT1, GALNT10, GALNT11, GALNT12, GALNT13, GALNT14, GALNT15, GALNT2, GALNT3, GALNT4, GALNT5, GALNT6, GALNT7, GALNT8, GALNT9, GCNT1, GCNT3, GCNT4, ST3GAL1, ST3GAL2, ST3GAL3, ST3GAL4, ST6GAL1, ST6GALNAC2, ST6GALNAC4.
MUC3B is functionally linked, without direction, to [same complex, shared input] CLEC10A.